MNXR194182: reaction in the MetaNetX namespace

Reaction: O-phospho-L-seryl-[protein] + GDP = L-seryl-[protein] + GTP
Not balanced or not checked.
Compounds:
- O-phospho-L-seryl-[protein] (MNXM1090331; rheaG:11604)
- GDP (MNXM1103285; chebi:58189), C10H12N5O11P2, charge -3, SMILES NC1=NC2=C(N=CN2[C@@H]2O[C@H](COP(=O)([O-])OP(=O)([O-])[O-])[C@@H](O)[C@H]2O)C(=O)N1
- L-seryl-[protein] (MNXM1091328; rheaG:9863)
- GTP (MNXM1103553; chebi:37565), C10H12N5O14P3, charge -4, SMILES NC1=NC2=C(N=CN2[C@@H]2O[C@H](COP(=O)([O-])OP(=O)([O-])OP(=O)([O-])[O-])[C@@H](O)[C@H]2O)C(=O)N1

The same reaction in each source database:
- Rhea 64020: L-seryl-[protein] + GTP = O-phospho-L-seryl-[protein] + GDP + H(+)
